References for The (Pro)Renin Receptor (PRR) Family (TC 8.A.80)

Cárdenas, P., C. Cid-Salinas, A.C. León, J. Castillo-Geraldo, L.C.G. de Oliveira, R. Yokota, Z. Vallotton, D.E. Casarini, M.C. Prieto, R.A. Lorca, and A.A. Gonzalez. (2025). (Pro)renin Receptor Blockade Prevents Increases in Systolic Blood Pressure, Sodium Retention, and αENaC Protein Expression in the Kidney of 2K1C Goldblatt Mice. Int J Mol Sci 26:.
Danser, A.H. (2015). The Role of the (Pro)renin Receptor in Hypertensive Disease. Am J Hypertens 28: 1187-1196.
Ebihara, A., D. Sugihara, M. Matsuyama, C. Suzuki-Nakagawa, A.H.M.N. Nabi, T. Nakagawa, A. Nishiyama, and F. Suzuki. (2023). Mapping the protein binding site of the (pro)renin receptor using in silico 3D structural analysis. Hypertens Res 46: 959-971.
Guida, M.C., T. Hermle, L.A. Graham, V. Hauser, M. Ryan, T.H. Stevens, and M. Simons. (2018). ATP6AP2 functions as a V-ATPase assembly factor in the endoplasmic reticulum. Mol. Biol. Cell mbcE18040234. [Epub: Ahead of Print]
Ichihara, A. and M.S. Yatabe. (2019). The (pro)renin receptor in health and disease. Nat Rev Nephrol 15: 693-712.
Kanda, A. (2015). [Atp6ap2/ (Pro) renin Receptor is Required for Laminar Formation during Retinal Development in Mice]. Nippon Ganka Gakkai Zasshi 119: 787-798.
Nguyen, G., F. Delarue, C. Burcklé, L. Bouzhir, T. Giller, and J.D. Sraer. (2002). Pivotal role of the renin/prorenin receptor in angiotensin II production and cellular responses to renin. J Clin Invest 109: 1417-1427.
Shan, D., Q. Zheng, and Z. Chen. (2025). Downregulation of MPC1 promotes HCC cell proliferation and metastasis via the STAT3 pathway. J Mol Histol 56: 155.
Wanka, H., P. Lutze, D. Staar, B. Peters, A. Morch, L. Vogel, R.K. Chilukoti, G. Homuth, J. Sczodrok, I. Bäumgen, and J. Peters. (2017). (Pro)renin receptor (ATP6AP2) depletion arrests As4.1 cells in the G0/G1 phase thereby increasing formation of primary cilia. J Cell Mol Med 21: 1394-1410.
Xu, C., A. Lu, H. Wang, H. Fang, L. Zhou, P. Sun, and T. Yang. (2016). (Pro)Renin Receptor Regulates Potassium Homeostasis through a Local Mechanism. Am. J. Physiol. Renal Physiol ajprenal.00043.2016. [Epub: Ahead of Print]
Yang, T. (2022). Potential of soluble (pro)renin receptor in kidney disease: can it go beyond a biomarker? Am. J. Physiol. Renal Physiol 323: F507-F514.
Zima, V., K. Šebková, K. Šimečková, T. Dvořák, V. Saudek, and M. Kostrouchová. (2015). Prorenin Receptor Homologue VHA-20 is Critical for Intestinal pH Regulation, Ion and Water Management and Larval Development in C. elegans. Folia Biol (Praha) 61: 168-177.